Pathway figure: Targeting metabolic pathways for extension of lifespan and healthspan across multiple species
Paper: Targeting metabolic pathways for extension of lifespan and healthspan across multiple species. Andrey A. Parkhitko, et al. Ageing Res Rev. ;64:101188-101188. PMC9038119, F3
Candidate Homo sapiens genes, from OCR of the figure and alias matching: AFMID, NAPRT, KYNU, NAMPT, HPD

Caption: Schematic representation of tryptophan and NAD metabolism (A), BCAAs metabolism (B), and tyrosine metabolism (C). Underlined are metabolites and enzymes that were associated with lifespan extension. Red font color represents downregulation or depletion from food, while green font color represents overexpression or supplementation. Dashed line represents that multiple steps are involved. (A) Supplementation of tryptophan, as well as downregulation of the enzymes tryptophan 2,3-dioxygenase (TDO) and kynureninase (KYNU) was associated with lifespan increase. The Preiss-Handler and salvage pathways can synthesize NAD + from pyridine bases. Increased levels of nicotinic acid (NA), nicotinamide (NAM), nicotinamide riboside (NR) and NAD+, as well as expression of nicotinamidase (NAMase) and nicotinamide phosphoribosyltransferase (NAMPT) were associated with lifespan extension. (B) Branched-chain amino acids (BCAAs) are degraded through a series of reactions, resulting in succinyl-CoA (valine) or acetyl-CoA (leucine, isoleucine). Valine, leucine, and isoleucine supplementation was associated with lifespan extension in mice, yeast, and worms, while downregulation of the enzyme branched-chain amino acid transferase (BCAT) extended lifespan in worms. (C) The tyrosine degradation pathway converts tyrosine into fumarate and acetoacetate. Supplementation of tyrosine and downregulation of the tyrosine degradation enzymes tyrosine aminotransferase (TAT), 4-hydroxyphenylpyruvate dioxygenase (HPD), and homogentisate 1,2 dioxygenase (HGO) resulted in lifespan extension in flies.
